Functional roles, each with the reactions it catalyses.

Transporter, LysE family
  rxn05305: L-Lysine [inside] + H+ [outside] <=> L-Lysine [outside] + H+ [inside]
Lysine-specific permease
  rxn09674: L-Lysine [outside] + H+ [outside] <=> L-Lysine [inside] + H+ [inside]
Sulfate and thiosulfate binding protein CysP
  rxn05153: H2O [inside] + ATP [inside] + Sulfate [outside] => ADP [inside] + Phosphate [inside] + Sulfate [inside] + H+ [inside]
  rxn05176: H2O [inside] + ATP [inside] + H2S2O3 [outside] => ADP [inside] + Phosphate [inside] + H+ [inside] + H2S2O3 [inside]
Sulfate and thiosulfate import ATP-binding protein CysA (EC 3.6.3.25)
  rxn05153: H2O [inside] + ATP [inside] + Sulfate [outside] => ADP [inside] + Phosphate [inside] + Sulfate [inside] + H+ [inside]
  rxn05176: H2O [inside] + ATP [inside] + H2S2O3 [outside] => ADP [inside] + Phosphate [inside] + H+ [inside] + H2S2O3 [inside]
Sulfate transport system permease protein CysT
  rxn05153: H2O [inside] + ATP [inside] + Sulfate [outside] => ADP [inside] + Phosphate [inside] + Sulfate [inside] + H+ [inside]
Sulfate transport system permease protein CysW
  rxn05153: H2O [inside] + ATP [inside] + Sulfate [outside] => ADP [inside] + Phosphate [inside] + Sulfate [inside] + H+ [inside]
Sulfate permease
  rxn05651: Sulfate [outside] + H+ [outside] <=> Sulfate [inside] + H+ [inside]
Sulfate permease, Pit-type
  rxn05651: Sulfate [outside] + H+ [outside] <=> Sulfate [inside] + H+ [inside]
Arginine/ornithine antiporter ArcD
  rxn10131: L-Arginine [outside] + Ornithine [inside] <=> L-Arginine [inside] + Ornithine [outside]
Putrescine/proton symporter, putrescine/ornithine antiporter PotE
  rxn05687: H+ [outside] + Putrescine [outside] <=> H+ [inside] + Putrescine [inside]
  rxn10182: Ornithine [inside] + Putrescine [outside] <=> Ornithine [outside] + Putrescine [inside]
Putrescine transport ATP-binding protein potG (TC 3.A.1.11.2)
  rxn05163: H2O [inside] + ATP [inside] + Putrescine [outside] => ADP [inside] + Phosphate [inside] + H+ [inside] + Putrescine [inside]
  rxn05175: H2O [inside] + ATP [inside] + Spermidine [outside] => ADP [inside] + Phosphate [inside] + H+ [inside] + Spermidine [inside]
Putrescine transport system permease protein potH (TC 3.A.1.11.2)
  rxn05163: H2O [inside] + ATP [inside] + Putrescine [outside] => ADP [inside] + Phosphate [inside] + H+ [inside] + Putrescine [inside]
  rxn05175: H2O [inside] + ATP [inside] + Spermidine [outside] => ADP [inside] + Phosphate [inside] + H+ [inside] + Spermidine [inside]
Putrescine transport system permease protein potI (TC 3.A.1.11.2)
  rxn05163: H2O [inside] + ATP [inside] + Putrescine [outside] => ADP [inside] + Phosphate [inside] + H+ [inside] + Putrescine [inside]
  rxn05175: H2O [inside] + ATP [inside] + Spermidine [outside] => ADP [inside] + Phosphate [inside] + H+ [inside] + Spermidine [inside]
Spermidine Putrescine ABC transporter permease component potC (TC_3.A.1.11.1)
  rxn05163: H2O [inside] + ATP [inside] + Putrescine [outside] => ADP [inside] + Phosphate [inside] + H+ [inside] + Putrescine [inside]
  rxn05175: H2O [inside] + ATP [inside] + Spermidine [outside] => ADP [inside] + Phosphate [inside] + H+ [inside] + Spermidine [inside]
Glycerol-3-phosphate ABC transporter, ATP-binding protein UgpC (TC 3.A.1.1.3)
  rxn05158: H2O [inside] + ATP [inside] + Glycerol-3-phosphate [outside] => ADP [inside] + Phosphate [inside] + H+ [inside] + Glycerol-3-phosphate [inside]
Glycerol-3-phosphate ABC transporter, periplasmic glycerol-3-phosphate-binding protein (TC 3.A.1.1.3)
  rxn05158: H2O [inside] + ATP [inside] + Glycerol-3-phosphate [outside] => ADP [inside] + Phosphate [inside] + H+ [inside] + Glycerol-3-phosphate [inside]
Glycerol-3-phosphate ABC transporter, permease protein UgpA (TC 3.A.1.1.3)
  rxn05158: H2O [inside] + ATP [inside] + Glycerol-3-phosphate [outside] => ADP [inside] + Phosphate [inside] + H+ [inside] + Glycerol-3-phosphate [inside]
Glycerol-3-phosphate ABC transporter, permease protein UgpE (TC 3.A.1.1.3)
  rxn05158: H2O [inside] + ATP [inside] + Glycerol-3-phosphate [outside] => ADP [inside] + Phosphate [inside] + H+ [inside] + Glycerol-3-phosphate [inside]
Glycerol-3-phosphate transporter
  rxn05578: H+ [outside] + Glycerol-3-phosphate [outside] <=> H+ [inside] + Glycerol-3-phosphate [inside]
Choline ABC transport system, ATP-binding protein OpuBA
  rxn05159: H2O [inside] + ATP [inside] + Choline [outside] => ADP [inside] + Phosphate [inside] + H+ [inside] + Choline [inside]
  rxn05184: H2O [inside] + ATP [inside] + Choline sulfate [outside] => ADP [inside] + Phosphate [inside] + H+ [inside] + Choline sulfate [inside]
Choline transporter, permease protein
  rxn05159: H2O [inside] + ATP [inside] + Choline [outside] => ADP [inside] + Phosphate [inside] + H+ [inside] + Choline [inside]
Osmotically activated L-carnitine/choline ABC transporter, ATP-binding protein OpuCA
  rxn05159: H2O [inside] + ATP [inside] + Choline [outside] => ADP [inside] + Phosphate [inside] + H+ [inside] + Choline [inside]
  rxn05180: H2O [inside] + ATP [inside] + Carnitine [outside] => ADP [inside] + Phosphate [inside] + H+ [inside] + Carnitine [inside]
  rxn05184: H2O [inside] + ATP [inside] + Choline sulfate [outside] => ADP [inside] + Phosphate [inside] + H+ [inside] + Choline sulfate [inside]
Osmotically activated L-carnitine/choline ABC transporter, permease protein OpuCB
  rxn05159: H2O [inside] + ATP [inside] + Choline [outside] => ADP [inside] + Phosphate [inside] + H+ [inside] + Choline [inside]
  rxn05180: H2O [inside] + ATP [inside] + Carnitine [outside] => ADP [inside] + Phosphate [inside] + H+ [inside] + Carnitine [inside]
  rxn05184: H2O [inside] + ATP [inside] + Choline sulfate [outside] => ADP [inside] + Phosphate [inside] + H+ [inside] + Choline sulfate [inside]
Osmotically activated L-carnitine/choline ABC transporter, permease protein OpuCD
  rxn05159: H2O [inside] + ATP [inside] + Choline [outside] => ADP [inside] + Phosphate [inside] + H+ [inside] + Choline [inside]
  rxn05180: H2O [inside] + ATP [inside] + Carnitine [outside] => ADP [inside] + Phosphate [inside] + H+ [inside] + Carnitine [inside]
  rxn05184: H2O [inside] + ATP [inside] + Choline sulfate [outside] => ADP [inside] + Phosphate [inside] + H+ [inside] + Choline sulfate [inside]
Osmotically activated L-carnitine/choline ABC transporter, substrate-binding protein OpuCC
  rxn05159: H2O [inside] + ATP [inside] + Choline [outside] => ADP [inside] + Phosphate [inside] + H+ [inside] + Choline [inside]
  rxn05180: H2O [inside] + ATP [inside] + Carnitine [outside] => ADP [inside] + Phosphate [inside] + H+ [inside] + Carnitine [inside]
  rxn05184: H2O [inside] + ATP [inside] + Choline sulfate [outside] => ADP [inside] + Phosphate [inside] + H+ [inside] + Choline sulfate [inside]
High-affinity choline uptake protein BetT
  rxn09692: H+ [outside] + Choline [outside] <=> H+ [inside] + Choline [inside]
Ribose ABC transport system, ATP-binding protein RbsA (TC 3.A.1.2.1)
  rxn05160: H2O [inside] + ATP [inside] + D-Ribose [outside] => ADP [inside] + Phosphate [inside] + H+ [inside] + D-Ribose [inside]
  rxn05549: H2O [inside] + ATP [inside] + Thyminose [outside] => ADP [inside] + Phosphate [inside] + H+ [inside] + Thyminose [inside]
  rxn05644: H2O [inside] + ATP [inside] + D-Ribose [inside] => ADP [inside] + Phosphate [inside] + H+ [inside] + D-Ribose [outside]
Ribose ABC transport system, high affinity permease RbsD (TC 3.A.1.2.1)
  rxn05160: H2O [inside] + ATP [inside] + D-Ribose [outside] => ADP [inside] + Phosphate [inside] + H+ [inside] + D-Ribose [inside]
  rxn05549: H2O [inside] + ATP [inside] + Thyminose [outside] => ADP [inside] + Phosphate [inside] + H+ [inside] + Thyminose [inside]
  rxn05644: H2O [inside] + ATP [inside] + D-Ribose [inside] => ADP [inside] + Phosphate [inside] + H+ [inside] + D-Ribose [outside]
Ribose ABC transport system, periplasmic ribose-binding protein RbsB (TC 3.A.1.2.1)
  rxn05160: H2O [inside] + ATP [inside] + D-Ribose [outside] => ADP [inside] + Phosphate [inside] + H+ [inside] + D-Ribose [inside]
  rxn05549: H2O [inside] + ATP [inside] + Thyminose [outside] => ADP [inside] + Phosphate [inside] + H+ [inside] + Thyminose [inside]
  rxn05644: H2O [inside] + ATP [inside] + D-Ribose [inside] => ADP [inside] + Phosphate [inside] + H+ [inside] + D-Ribose [outside]
Ribose ABC transport system, permease protein RbsC (TC 3.A.1.2.1)
  rxn05160: H2O [inside] + ATP [inside] + D-Ribose [outside] => ADP [inside] + Phosphate [inside] + H+ [inside] + D-Ribose [inside]
  rxn05549: H2O [inside] + ATP [inside] + Thyminose [outside] => ADP [inside] + Phosphate [inside] + H+ [inside] + Thyminose [inside]
  rxn05644: H2O [inside] + ATP [inside] + D-Ribose [inside] => ADP [inside] + Phosphate [inside] + H+ [inside] + D-Ribose [outside]
Branched-chain amino acid ABC transporter, amino acid-binding protein (TC 3.A.1.4.1)
  rxn05161: H2O [inside] + ATP [inside] + L-Leucine [outside] => ADP [inside] + Phosphate [inside] + H+ [inside] + L-Leucine [inside]
  rxn05168: H2O [inside] + ATP [inside] + L-Valine [outside] => ADP [inside] + Phosphate [inside] + H+ [inside] + L-Valine [inside]
  rxn05179: H2O [inside] + ATP [inside] + L-Isoleucine [outside] => ADP [inside] + Phosphate [inside] + H+ [inside] + L-Isoleucine [inside]
Branched-chain amino acid transport ATP-binding protein livF (TC 3.A.1.4.1)
  rxn05161: H2O [inside] + ATP [inside] + L-Leucine [outside] => ADP [inside] + Phosphate [inside] + H+ [inside] + L-Leucine [inside]
  rxn05168: H2O [inside] + ATP [inside] + L-Valine [outside] => ADP [inside] + Phosphate [inside] + H+ [inside] + L-Valine [inside]
  rxn05179: H2O [inside] + ATP [inside] + L-Isoleucine [outside] => ADP [inside] + Phosphate [inside] + H+ [inside] + L-Isoleucine [inside]
Branched-chain amino acid transport ATP-binding protein livG (TC 3.A.1.4.1)
  rxn05161: H2O [inside] + ATP [inside] + L-Leucine [outside] => ADP [inside] + Phosphate [inside] + H+ [inside] + L-Leucine [inside]
  rxn05168: H2O [inside] + ATP [inside] + L-Valine [outside] => ADP [inside] + Phosphate [inside] + H+ [inside] + L-Valine [inside]
  rxn05179: H2O [inside] + ATP [inside] + L-Isoleucine [outside] => ADP [inside] + Phosphate [inside] + H+ [inside] + L-Isoleucine [inside]
Branched-chain amino acid transport system permease protein livM (TC 3.A.1.4.1)
  rxn05161: H2O [inside] + ATP [inside] + L-Leucine [outside] => ADP [inside] + Phosphate [inside] + H+ [inside] + L-Leucine [inside]
  rxn05168: H2O [inside] + ATP [inside] + L-Valine [outside] => ADP [inside] + Phosphate [inside] + H+ [inside] + L-Valine [inside]
  rxn05179: H2O [inside] + ATP [inside] + L-Isoleucine [outside] => ADP [inside] + Phosphate [inside] + H+ [inside] + L-Isoleucine [inside]
High-affinity branched-chain amino acid transport system permease protein LivH (TC 3.A.1.4.1)
  rxn05161: H2O [inside] + ATP [inside] + L-Leucine [outside] => ADP [inside] + Phosphate [inside] + H+ [inside] + L-Leucine [inside]
  rxn05168: H2O [inside] + ATP [inside] + L-Valine [outside] => ADP [inside] + Phosphate [inside] + H+ [inside] + L-Valine [inside]
  rxn05179: H2O [inside] + ATP [inside] + L-Isoleucine [outside] => ADP [inside] + Phosphate [inside] + H+ [inside] + L-Isoleucine [inside]
High-affinity leucine-specific transport system, periplasmic binding protein livK (TC 3.A.1.4.1)
  rxn05161: H2O [inside] + ATP [inside] + L-Leucine [outside] => ADP [inside] + Phosphate [inside] + H+ [inside] + L-Leucine [inside]
Branched-chain amino acid transport system carrier protein
  rxn05243: H+ [outside] + L-Leucine [outside] <=> H+ [inside] + L-Leucine [inside]
  rxn05244: H+ [outside] + L-Isoleucine [outside] <=> H+ [inside] + L-Isoleucine [inside]
  rxn05669: H+ [outside] + L-Valine [outside] <=> H+ [inside] + L-Valine [inside]
branched-chain amino acid transport
  rxn05243: H+ [outside] + L-Leucine [outside] <=> H+ [inside] + L-Leucine [inside]
  rxn05244: H+ [outside] + L-Isoleucine [outside] <=> H+ [inside] + L-Isoleucine [inside]
  rxn05669: H+ [outside] + L-Valine [outside] <=> H+ [inside] + L-Valine [inside]
Galactose/methyl galactoside ABC transport system, ATP-binding protein MglA (EC 3.6.3.17)
  rxn05162: H2O [inside] + ATP [inside] + Galactose [outside] => ADP [inside] + Phosphate [inside] + H+ [inside] + Galactose [inside]
Galactose/methyl galactoside ABC transport system, D-galactose-binding periplasmic protein MglB (TC 3.A.1.2.3)
  rxn05162: H2O [inside] + ATP [inside] + Galactose [outside] => ADP [inside] + Phosphate [inside] + H+ [inside] + Galactose [inside]
Galactose/methyl galactoside ABC transport system, permease protein MglC (TC 3.A.1.2.3)
  rxn05162: H2O [inside] + ATP [inside] + Galactose [outside] => ADP [inside] + Phosphate [inside] + H+ [inside] + Galactose [inside]
Arabinose-proton symporter
  rxn05500: H+ [outside] + L-Arabinose [outside] <=> H+ [inside] + L-Arabinose [inside]
  rxn05566: H+ [outside] + Galactose [outside] <=> H+ [inside] + Galactose [inside]
  rxn05671: H+ [outside] + Xylose [outside] <=> H+ [inside] + Xylose [inside]
Homolog of fucose/glucose/galactose permeases
  rxn05566: H+ [outside] + Galactose [outside] <=> H+ [inside] + Galactose [inside]
  rxn05573: D-Glucose [outside] + H+ [outside] <=> D-Glucose [inside] + H+ [inside]
L-proline glycine betaine binding ABC transporter protein proX (TC 3.A.1.12.1)
  rxn05165: H2O [inside] + ATP [inside] + L-Proline [outside] => ADP [inside] + Phosphate [inside] + H+ [inside] + L-Proline [inside]
  rxn05181: H2O [inside] + ATP [inside] + BET [outside] => ADP [inside] + Phosphate [inside] + H+ [inside] + BET [inside]
Proline/sodium symporter PutP (TC 2.A.21.2.1)
  rxn05221: L-Proline [outside] + Na+ [outside] <=> L-Proline [inside] + Na+ [inside]
Sodium/proline symporter
  rxn05221: L-Proline [outside] + Na+ [outside] <=> L-Proline [inside] + Na+ [inside]
Sodium-dependent phosphate transporter
  rxn05313: Phosphate [outside] + 3 Na+ [outside] <=> Phosphate [inside] + 3 Na+ [inside]
L-lactate permease
  rxn05602: H+ [outside] + L-Lactate [outside] <=> H+ [inside] + L-Lactate [inside]
D-xylose transport ATP-binding protein XylG
  rxn05167: H2O [inside] + ATP [inside] + Xylose [outside] => ADP [inside] + Phosphate [inside] + H+ [inside] + Xylose [inside]
Xylose ABC transporter, periplasmic xylose-binding protein XylF
  rxn05167: H2O [inside] + ATP [inside] + Xylose [outside] => ADP [inside] + Phosphate [inside] + H+ [inside] + Xylose [inside]
Xylose ABC transporter, permease protein XylH
  rxn05167: H2O [inside] + ATP [inside] + Xylose [outside] => ADP [inside] + Phosphate [inside] + H+ [inside] + Xylose [inside]
Maltose/maltodextrin ABC transporter, permease protein MalF
  rxn05170: H2O [inside] + ATP [inside] + Maltose [outside] => ADP [inside] + Phosphate [inside] + H+ [inside] + Maltose [inside]
  rxn05608: H2O [inside] + ATP [inside] + Amylotriose [outside] => ADP [inside] + Phosphate [inside] + H+ [inside] + Amylotriose [inside]
  rxn10174: H2O [inside] + ATP [inside] + Maltohexaose [outside] => ADP [inside] + Phosphate [inside] + H+ [inside] + Maltohexaose [inside]
Maltose/maltodextrin ABC transporter, permease protein MalG
  rxn05170: H2O [inside] + ATP [inside] + Maltose [outside] => ADP [inside] + Phosphate [inside] + H+ [inside] + Maltose [inside]
  rxn05608: H2O [inside] + ATP [inside] + Amylotriose [outside] => ADP [inside] + Phosphate [inside] + H+ [inside] + Amylotriose [inside]
  rxn10174: H2O [inside] + ATP [inside] + Maltohexaose [outside] => ADP [inside] + Phosphate [inside] + H+ [inside] + Maltohexaose [inside]
Maltose/maltodextrin ABC transporter, substrate binding periplasmic protein MalE
  rxn05170: H2O [inside] + ATP [inside] + Maltose [outside] => ADP [inside] + Phosphate [inside] + H+ [inside] + Maltose [inside]
  rxn05608: H2O [inside] + ATP [inside] + Amylotriose [outside] => ADP [inside] + Phosphate [inside] + H+ [inside] + Amylotriose [inside]
  rxn10174: H2O [inside] + ATP [inside] + Maltohexaose [outside] => ADP [inside] + Phosphate [inside] + H+ [inside] + Maltohexaose [inside]
Maltose/maltodextrin transport ATP-binding protein MalK (EC 3.6.3.19)
  rxn05170: H2O [inside] + ATP [inside] + Maltose [outside] => ADP [inside] + Phosphate [inside] + H+ [inside] + Maltose [inside]
  rxn05608: H2O [inside] + ATP [inside] + Amylotriose [outside] => ADP [inside] + Phosphate [inside] + H+ [inside] + Amylotriose [inside]
  rxn10174: H2O [inside] + ATP [inside] + Maltohexaose [outside] => ADP [inside] + Phosphate [inside] + H+ [inside] + Maltohexaose [inside]
Predicted rhamnose oligosaccharide ABC transport system, permease component
  rxn05170: H2O [inside] + ATP [inside] + Maltose [outside] => ADP [inside] + Phosphate [inside] + H+ [inside] + Maltose [inside]
  rxn05598: H2O [inside] + ATP [inside] + LACT [outside] => ADP [inside] + Phosphate [inside] + H+ [inside] + LACT [inside]
Predicted rhamnose oligosaccharide ABC transport system, permease component 2
  rxn05170: H2O [inside] + ATP [inside] + Maltose [outside] => ADP [inside] + Phosphate [inside] + H+ [inside] + Maltose [inside]
  rxn05598: H2O [inside] + ATP [inside] + LACT [outside] => ADP [inside] + Phosphate [inside] + H+ [inside] + LACT [inside]
Predicted rhamnose oligosaccharide ABC transport system, substrate-binding component
  rxn05170: H2O [inside] + ATP [inside] + Maltose [outside] => ADP [inside] + Phosphate [inside] + H+ [inside] + Maltose [inside]
  rxn05598: H2O [inside] + ATP [inside] + LACT [outside] => ADP [inside] + Phosphate [inside] + H+ [inside] + LACT [inside]
Alkanesulfonates ABC transporter ATP-binding protein
  rxn05172: H2O [inside] + ATP [inside] + Taurine [outside] => ADP [inside] + Phosphate [inside] + H+ [inside] + Taurine [inside]
  rxn05512: H2O [inside] + ATP [inside] + butanesulfonate [outside] => ADP [inside] + Phosphate [inside] + H+ [inside] + butanesulfonate [inside]
  rxn05552: H2O [inside] + ATP [inside] + ethanesulfonate [outside] => ADP [inside] + Phosphate [inside] + H+ [inside] + ethanesulfonate [inside]
  rxn05585: H2O [inside] + ATP [inside] + hexanesulfonate [outside] => ADP [inside] + Phosphate [inside] + H+ [inside] + hexanesulfonate [inside]
  rxn05594: H2O [inside] + ATP [inside] + Isethionate [outside] => ADP [inside] + Phosphate [inside] + H+ [inside] + Isethionate [inside]
  rxn05599: H2O [inside] + ATP [inside] + L-Cysteate [outside] => ADP [inside] + Phosphate [inside] + H+ [inside] + L-Cysteate [inside]
  rxn05620: H2O [inside] + ATP [inside] + MOPS [outside] => ADP [inside] + Phosphate [inside] + H+ [inside] + MOPS [inside]
  rxn05621: H2O [inside] + ATP [inside] + methanesulfonate [outside] => ADP [inside] + Phosphate [inside] + H+ [inside] + methanesulfonate [inside]
  rxn05656: H2O [inside] + ATP [inside] + Sulfoacetate [outside] => ADP [inside] + Phosphate [inside] + H+ [inside] + Sulfoacetate [inside]
Alkanesulfonates transport system permease protein
  rxn05172: H2O [inside] + ATP [inside] + Taurine [outside] => ADP [inside] + Phosphate [inside] + H+ [inside] + Taurine [inside]
  rxn05512: H2O [inside] + ATP [inside] + butanesulfonate [outside] => ADP [inside] + Phosphate [inside] + H+ [inside] + butanesulfonate [inside]
  rxn05552: H2O [inside] + ATP [inside] + ethanesulfonate [outside] => ADP [inside] + Phosphate [inside] + H+ [inside] + ethanesulfonate [inside]
  rxn05585: H2O [inside] + ATP [inside] + hexanesulfonate [outside] => ADP [inside] + Phosphate [inside] + H+ [inside] + hexanesulfonate [inside]
  rxn05594: H2O [inside] + ATP [inside] + Isethionate [outside] => ADP [inside] + Phosphate [inside] + H+ [inside] + Isethionate [inside]
  rxn05599: H2O [inside] + ATP [inside] + L-Cysteate [outside] => ADP [inside] + Phosphate [inside] + H+ [inside] + L-Cysteate [inside]
  rxn05620: H2O [inside] + ATP [inside] + MOPS [outside] => ADP [inside] + Phosphate [inside] + H+ [inside] + MOPS [inside]
  rxn05621: H2O [inside] + ATP [inside] + methanesulfonate [outside] => ADP [inside] + Phosphate [inside] + H+ [inside] + methanesulfonate [inside]
  rxn05656: H2O [inside] + ATP [inside] + Sulfoacetate [outside] => ADP [inside] + Phosphate [inside] + H+ [inside] + Sulfoacetate [inside]
Alkanesulfonates-binding protein
  rxn05172: H2O [inside] + ATP [inside] + Taurine [outside] => ADP [inside] + Phosphate [inside] + H+ [inside] + Taurine [inside]
  rxn05512: H2O [inside] + ATP [inside] + butanesulfonate [outside] => ADP [inside] + Phosphate [inside] + H+ [inside] + butanesulfonate [inside]
  rxn05552: H2O [inside] + ATP [inside] + ethanesulfonate [outside] => ADP [inside] + Phosphate [inside] + H+ [inside] + ethanesulfonate [inside]
  rxn05585: H2O [inside] + ATP [inside] + hexanesulfonate [outside] => ADP [inside] + Phosphate [inside] + H+ [inside] + hexanesulfonate [inside]
  rxn05594: H2O [inside] + ATP [inside] + Isethionate [outside] => ADP [inside] + Phosphate [inside] + H+ [inside] + Isethionate [inside]
  rxn05599: H2O [inside] + ATP [inside] + L-Cysteate [outside] => ADP [inside] + Phosphate [inside] + H+ [inside] + L-Cysteate [inside]
  rxn05620: H2O [inside] + ATP [inside] + MOPS [outside] => ADP [inside] + Phosphate [inside] + H+ [inside] + MOPS [inside]
  rxn05621: H2O [inside] + ATP [inside] + methanesulfonate [outside] => ADP [inside] + Phosphate [inside] + H+ [inside] + methanesulfonate [inside]
  rxn05656: H2O [inside] + ATP [inside] + Sulfoacetate [outside] => ADP [inside] + Phosphate [inside] + H+ [inside] + Sulfoacetate [inside]
Taurine transport ATP-binding protein tauB
  rxn05172: H2O [inside] + ATP [inside] + Taurine [outside] => ADP [inside] + Phosphate [inside] + H+ [inside] + Taurine [inside]
Taurine-binding periplasmic protein tauA
  rxn05172: H2O [inside] + ATP [inside] + Taurine [outside] => ADP [inside] + Phosphate [inside] + H+ [inside] + Taurine [inside]
Alpha-arabinosides ABC transport system, permease protein 1
  rxn05173: H2O [inside] + ATP [inside] + L-Arabinose [outside] => ADP [inside] + Phosphate [inside] + H+ [inside] + L-Arabinose [inside]
Alpha-arabinosides ABC transport system, permease protein 2
  rxn05173: H2O [inside] + ATP [inside] + L-Arabinose [outside] => ADP [inside] + Phosphate [inside] + H+ [inside] + L-Arabinose [inside]
L-arabinose transport ATP-binding protein AraG (TC 3.A.1.2.2)
  rxn05173: H2O [inside] + ATP [inside] + L-Arabinose [outside] => ADP [inside] + Phosphate [inside] + H+ [inside] + L-Arabinose [inside]
L-arabinose transport system permease protein (TC 3.A.1.2.2)
  rxn05173: H2O [inside] + ATP [inside] + L-Arabinose [outside] => ADP [inside] + Phosphate [inside] + H+ [inside] + L-Arabinose [inside]
L-arabinose-binding periplasmic protein precursor AraF (TC 3.A.1.2.2)
  rxn05173: H2O [inside] + ATP [inside] + L-Arabinose [outside] => ADP [inside] + Phosphate [inside] + H+ [inside] + L-Arabinose [inside]
HoxN/HupN/NixA family nickel/cobalt transporter
  rxn05174: H2O [inside] + ATP [inside] + Ni2+ [outside] => ADP [inside] + Phosphate [inside] + H+ [inside] + Ni2+ [inside]
Thiamin ABC transporter, ATPase component
  rxn05177: H2O [inside] + ATP [inside] + Thiamin [outside] => ADP [inside] + Phosphate [inside] + H+ [inside] + Thiamin [inside]
Thiamin ABC transporter, substrate-binding component
  rxn05177: H2O [inside] + ATP [inside] + Thiamin [outside] => ADP [inside] + Phosphate [inside] + H+ [inside] + Thiamin [inside]
Transmembrane component YkoC of energizing module of thiamin-regulated ECF transporter for HydroxyMethylPyrimidine
  rxn05177: H2O [inside] + ATP [inside] + Thiamin [outside] => ADP [inside] + Phosphate [inside] + H+ [inside] + Thiamin [inside]
Cytosine/purine/uracil/thiamine/allantoin permease family protein
  rxn05197: H+ [outside] + Uracil [outside] <=> H+ [inside] + Uracil [inside]
  rxn05527: H+ [outside] + Cytosine [outside] <=> H+ [inside] + Cytosine [inside]
  rxn05682: H+ [outside] + Allantoin [outside] <=> H+ [inside] + Allantoin [inside]
  rxn09657: H+ [outside] + Thiamin [outside] <=> H+ [inside] + Thiamin [inside]
Glycine betaine ABC transport system, ATP-binding protein OpuAA (EC 3.6.3.32)
  rxn05181: H2O [inside] + ATP [inside] + BET [outside] => ADP [inside] + Phosphate [inside] + H+ [inside] + BET [inside]
  rxn05192: H2O [inside] + ATP [inside] + crotonobetaine [outside] => ADP [inside] + Phosphate [inside] + H+ [inside] + crotonobetaine [inside]
  rxn05193: H2O [inside] + ATP [inside] + Butyro-betaine [outside] => ADP [inside] + Phosphate [inside] + H+ [inside] + Butyro-betaine [inside]
  rxn05504: H2O [inside] + ATP [inside] + ARSENOBETAINE [outside] => ADP [inside] + Phosphate [inside] + H+ [inside] + ARSENOBETAINE [inside]
Glycine betaine transporter OpuD
  rxn05505: H+ [outside] + ARSENOBETAINE [outside] <=> H+ [inside] + ARSENOBETAINE [inside]
  rxn05579: H+ [outside] + BET [outside] <=> H+ [inside] + BET [inside]
Methionine ABC transporter permease protein
  rxn05183: H2O [inside] + ATP [inside] + D-Methionine [outside] => ADP [inside] + Phosphate [inside] + H+ [inside] + D-Methionine [inside]
  rxn05219: H2O [inside] + ATP [inside] + L-Methionine [outside] => ADP [inside] + Phosphate [inside] + L-Methionine [inside] + H+ [inside]
  rxn05613: H2O [inside] + ATP [inside] + L-Methionine S-oxide [outside] => ADP [inside] + Phosphate [inside] + H+ [inside] + L-Methionine S-oxide [inside]
  rxn05614: H2O [inside] + ATP [inside] + L-methionine R-oxide [outside] => ADP [inside] + Phosphate [inside] + H+ [inside] + L-methionine R-oxide [inside]
Methionine ABC transporter substrate-binding protein
  rxn05183: H2O [inside] + ATP [inside] + D-Methionine [outside] => ADP [inside] + Phosphate [inside] + H+ [inside] + D-Methionine [inside]
  rxn05219: H2O [inside] + ATP [inside] + L-Methionine [outside] => ADP [inside] + Phosphate [inside] + L-Methionine [inside] + H+ [inside]
  rxn05613: H2O [inside] + ATP [inside] + L-Methionine S-oxide [outside] => ADP [inside] + Phosphate [inside] + H+ [inside] + L-Methionine S-oxide [inside]
  rxn05614: H2O [inside] + ATP [inside] + L-methionine R-oxide [outside] => ADP [inside] + Phosphate [inside] + H+ [inside] + L-methionine R-oxide [inside]
RTX toxin transporter, ATP-binding protein
  rxn05183: H2O [inside] + ATP [inside] + D-Methionine [outside] => ADP [inside] + Phosphate [inside] + H+ [inside] + D-Methionine [inside]
  rxn05219: H2O [inside] + ATP [inside] + L-Methionine [outside] => ADP [inside] + Phosphate [inside] + L-Methionine [inside] + H+ [inside]
  rxn05613: H2O [inside] + ATP [inside] + L-Methionine S-oxide [outside] => ADP [inside] + Phosphate [inside] + H+ [inside] + L-Methionine S-oxide [inside]
  rxn05614: H2O [inside] + ATP [inside] + L-methionine R-oxide [outside] => ADP [inside] + Phosphate [inside] + H+ [inside] + L-methionine R-oxide [inside]
Vitamin B12 ABC transporter, ATPase component BtuD
  rxn05187: H2O [inside] + ATP [inside] + Vitamin B12 [outside] => ADP [inside] + Phosphate [inside] + H+ [inside] + Vitamin B12 [inside]
  rxn05515: H2O [inside] + ATP [inside] + Vitamin B12r [outside] => ADP [inside] + Phosphate [inside] + H+ [inside] + Vitamin B12r [inside]
  rxn10147: H2O [inside] + ATP [inside] + Cbl [outside] => ADP [inside] + Phosphate [inside] + H+ [inside] + Cbl [inside]
Vitamin B12 ABC transporter, B12-binding component BtuF
  rxn05187: H2O [inside] + ATP [inside] + Vitamin B12 [outside] => ADP [inside] + Phosphate [inside] + H+ [inside] + Vitamin B12 [inside]
  rxn05515: H2O [inside] + ATP [inside] + Vitamin B12r [outside] => ADP [inside] + Phosphate [inside] + H+ [inside] + Vitamin B12r [inside]
  rxn10147: H2O [inside] + ATP [inside] + Cbl [outside] => ADP [inside] + Phosphate [inside] + H+ [inside] + Cbl [inside]
Vitamin B12 ABC transporter, permease component BtuC
  rxn05187: H2O [inside] + ATP [inside] + Vitamin B12 [outside] => ADP [inside] + Phosphate [inside] + H+ [inside] + Vitamin B12 [inside]
  rxn05515: H2O [inside] + ATP [inside] + Vitamin B12r [outside] => ADP [inside] + Phosphate [inside] + H+ [inside] + Vitamin B12r [inside]
  rxn10147: H2O [inside] + ATP [inside] + Cbl [outside] => ADP [inside] + Phosphate [inside] + H+ [inside] + Cbl [inside]
Ferric hydroxamate ABC transporter (TC 3.A.1.14.3), ATP-binding protein FhuC
  rxn05188: H2O [inside] + ATP [inside] + Ferrichrome [outside] => ADP [inside] + Phosphate [inside] + H+ [inside] + Ferrichrome [inside]
Ferric hydroxamate ABC transporter (TC 3.A.1.14.3), periplasmic substrate binding protein FhuD
  rxn05188: H2O [inside] + ATP [inside] + Ferrichrome [outside] => ADP [inside] + Phosphate [inside] + H+ [inside] + Ferrichrome [inside]
Ferric hydroxamate ABC transporter (TC 3.A.1.14.3), permease component FhuB
  rxn05188: H2O [inside] + ATP [inside] + Ferrichrome [outside] => ADP [inside] + Phosphate [inside] + H+ [inside] + Ferrichrome [inside]
Ferrichrome transport system permease protein fhuG
  rxn05188: H2O [inside] + ATP [inside] + Ferrichrome [outside] => ADP [inside] + Phosphate [inside] + H+ [inside] + Ferrichrome [inside]
Iron(III) dicitrate transport system permease protein fecD (TC 3.A.1.14.1)
  rxn05189: H2O [inside] + ATP [inside] + Fe(III)dicitrate [outside] => ADP [inside] + Phosphate [inside] + H+ [inside] + Fe(III)dicitrate [inside]
  rxn05557: H2O [inside] + ATP [inside] + 2 Citrate [outside] + Fe+3 [outside] <=> ADP [inside] + Phosphate [inside] + H+ [inside] + 2 Citrate [inside] + Fe+3 [inside]
Iron(III) dicitrate transport system, periplasmic iron-binding protein FecB (TC 3.A.1.14.1)
  rxn05189: H2O [inside] + ATP [inside] + Fe(III)dicitrate [outside] => ADP [inside] + Phosphate [inside] + H+ [inside] + Fe(III)dicitrate [inside]
  rxn05557: H2O [inside] + ATP [inside] + 2 Citrate [outside] + Fe+3 [outside] <=> ADP [inside] + Phosphate [inside] + H+ [inside] + 2 Citrate [inside] + Fe+3 [inside]
Uracil permease
  rxn05197: H+ [outside] + Uracil [outside] <=> H+ [inside] + Uracil [inside]
Nucleoside permease NupC
  rxn05198: H+ [outside] + Cytidine [outside] <=> H+ [inside] + Cytidine [inside]
  rxn05199: H+ [outside] + Uridine [outside] <=> H+ [inside] + Uridine [inside]
  rxn05200: H+ [outside] + Thymidine [outside] <=> H+ [inside] + Thymidine [inside]
  rxn05205: H+ [outside] + Deoxycytidine [outside] <=> H+ [inside] + Deoxycytidine [inside]
  rxn05316: H+ [outside] + Inosine [outside] <=> H+ [inside] + Inosine [inside]
  rxn05317: H+ [outside] + Deoxyadenosine [outside] <=> H+ [inside] + Deoxyadenosine [inside]
  rxn05318: H+ [outside] + Adenosine [outside] <=> H+ [inside] + Adenosine [inside]
  rxn09685: H+ [outside] + Deoxyuridine [outside] <=> H+ [inside] + Deoxyuridine [inside]
  rxn09687: H+ [outside] + Deoxyinosine [outside] <=> H+ [inside] + Deoxyinosine [inside]
  rxn09688: H+ [outside] + Deoxyguanosine [outside] <=> H+ [inside] + Deoxyguanosine [inside]
Nucleoside permease nupG
  rxn05198: H+ [outside] + Cytidine [outside] <=> H+ [inside] + Cytidine [inside]
  rxn05199: H+ [outside] + Uridine [outside] <=> H+ [inside] + Uridine [inside]
  rxn05200: H+ [outside] + Thymidine [outside] <=> H+ [inside] + Thymidine [inside]
  rxn05204: H+ [outside] + Guanosine [outside] <=> H+ [inside] + Guanosine [inside]
  rxn05205: H+ [outside] + Deoxycytidine [outside] <=> H+ [inside] + Deoxycytidine [inside]
  rxn05316: H+ [outside] + Inosine [outside] <=> H+ [inside] + Inosine [inside]
  rxn05317: H+ [outside] + Deoxyadenosine [outside] <=> H+ [inside] + Deoxyadenosine [inside]
  rxn05318: H+ [outside] + Adenosine [outside] <=> H+ [inside] + Adenosine [inside]
  rxn09685: H+ [outside] + Deoxyuridine [outside] <=> H+ [inside] + Deoxyuridine [inside]
  rxn09687: H+ [outside] + Deoxyinosine [outside] <=> H+ [inside] + Deoxyinosine [inside]
  rxn09688: H+ [outside] + Deoxyguanosine [outside] <=> H+ [inside] + Deoxyguanosine [inside]
Probable pyrimidine nucleoside transport protein associated with pseudouridine catabolism
  rxn10857: Cytidine [outside] + Na+ [outside] <=> Cytidine [inside] + Na+ [inside]
  rxn10892: Thymidine [outside] + Na+ [outside] <=> Thymidine [inside] + Na+ [inside]
  rxn10895: Uridine [outside] + Na+ [outside] <=> Uridine [inside] + Na+ [inside]
catalyses ATP-dependent electrogenic Na+ extrusion without mechanistically coupled H+ or K+ uptake
  rxn05622: H2O [inside] + ATP [inside] + Na+ [inside] => ADP [inside] + Phosphate [inside] + H+ [inside] + Na+ [outside]
Xanthine/uracil/thiamine/ascorbate permease family protein
  rxn05201: H+ [outside] + HYXN [outside] <=> H+ [inside] + HYXN [inside]
Xanthine permease
  rxn05202: H+ [outside] + XAN [outside] <=> H+ [inside] + XAN [inside]

These steps belong to the SEED subsystem Transporters In Models.
Class: Experimental Subsystems (part 2 of 3)